wnt8a (ZFIN:ZDB-GENE-980526-332)
Organism: Danio rerio
Type: Gene Ontology causal activity model

Annotated activities:
- wnt8a acts causally upstream of or within central nervous system development [PMID 11566861]
- wnt8a acts causally upstream of or within mesoderm development [PMID 15772132]
- wnt8a acts causally upstream of or within anterior/posterior pattern specification [PMID 16547521]
- wnt8a acts causally upstream of or within brain segmentation [PMID 15703279]
- wnt8a acts causally upstream of or within eye development [PMID 16854974]
- wnt8a acts causally upstream of or within negative regulation of canonical Wnt signaling pathway [PMID 23533179]
- wnt8a acts causally upstream of or within ectoderm development [PMID 11703928]
- wnt8a acts causally upstream of or within spinal cord anterior/posterior patterning [PMID 11566861]
- wnt8a acts causally upstream of or within regulation of anterior head development [PMID 24038582]
- wnt8a acts causally upstream of or within notochord development [PMID 15772132]
- wnt8a acts causally upstream of or within positive regulation of fibroblast growth factor receptor signaling pathway [PMID 14757644]
- wnt8a acts causally upstream of or within mesoderm formation [PMID 16216234]
- wnt8a acts causally upstream of or within canonical Wnt signaling pathway [PMID 23987510]
- wnt8a acts causally upstream of or within mesodermal cell fate commitment [PMID 16216234]
- wnt8a acts causally upstream of or within determination of dorsal identity [PMID 21911385]
- wnt8a acts causally upstream of or within neural plate anterior/posterior regionalization [PMID 26041917]
- wnt8a acts causally upstream of or within Wnt signaling pathway (part of dorsal/ventral axis specification) [PMID 22100263, PMID 23987510]
- wnt8a acts causally upstream of or within post-anal tail morphogenesis [PMID 15772132]
- wnt8a acts causally upstream of or within somitogenesis [PMID 15772132]
- wnt8a acts causally upstream of or within hindbrain development [PMID 19341460]
- wnt8a acts causally upstream of or within positive regulation of gene expression [PMID 21282610]
- wnt8a acts causally upstream of or within Spemann organizer formation [PMID 23987510]
- wnt8a acts causally upstream of or within dorsal/ventral pattern formation [PMID 21282610]
- wnt8a acts causally upstream of or within neural plate pattern specification [PMID 19580801]
- wnt8a acts causally upstream of or within Wnt signaling pathway [PMID 17510365]
- wnt8a acts causally upstream of or within cell migration involved in gastrulation [PMID 16216234]
- wnt8a acts causally upstream of or within canonical Wnt signaling pathway (part of anterior/posterior pattern specification (input neural plate)) [PMID 22100263]
- wnt8a acts causally upstream of or within endoderm development [PMID 18585699]
- wnt8a acts causally upstream of or within cell fate commitment [PMID 12879074]
- wnt8a acts causally upstream of or within cell proliferation involved in pronephros development [PMID 28359809]